MNXR130357: reaction in the MetaNetX namespace

Reaction: 5alpha-Dihydrotestosterone-17beta-sulfate (MNXM164355) + NADPH (MNXM738702) = 5alpha-Androstan-3beta-hydroxy-17beta-sulfate (MNXM166579) + NADP(+) (MNXM5)
Not balanced or not checked.
EC numbers: 1.1.1

The same reaction in each source database:
- SABIO-RK 11259: NADPH + 5alpha-Dihydrotestosterone-17beta-sulfate = NADP+ + 5alpha-Androstan-3beta-hydroxy-17beta-sulfate
